MNXR169652: reaction in the MetaNetX namespace

Reaction: (9S)-hydroperoxy-(10E,12Z)-octadecadienoate (MNXM1105885) = (13R)-hydroperoxy-(9Z,11E)-octadecadienoate (MNXM162442)
Mass and charge balanced.

The same reaction in each source database:
- Rhea 51280: (13R)-hydroperoxy-(9Z,11E)-octadecadienoate = (9S)-hydroperoxy-(10E,12Z)-octadecadienoate
